A human signalling or metabolic network element (an asterisk marks a variant)

## Definition
Core -> (RXRA+PPARA) => (CCND1,CDK4,MYC)

## Steps
1. Core activates (RXRA+PPARA).
2. (RXRA+PPARA) induces expression of (CCND1,CDK4,MYC).

## Perturbants
- K22271 (Core)  Core; HCV core protein

## Genes
- RXRA; retinoid X receptor alpha (GeneID 6256)
- PPARA; peroxisome proliferator activated receptor alpha (GeneID 5465)
- CCND1; cyclin D1 (GeneID 595)
- CDK4; cyclin dependent kinase 4 (GeneID 1019)
- MYC; MYC proto-oncogene, bHLH transcription factor (GeneID 4609)

This network is HCV core to RXRA/PPARA-mediated transcription.
KEGG network element N00529, Homo sapiens
Type: Pathogen

## Network maps
- Hepatocellular carcinoma (nt06263)
- Hepatitis C virus (HCV) (nt06163)

## Pathways
- Hepatitis C (hsa05160)

## Diseases
- Hepatocellular carcinoma (H00048)

## References
- Koike K. Steatosis, liver injury, and hepatocarcinogenesis in hepatitis C viral infection. J Gastroenterol 44 Suppl 19:82-8 (2009) doi:10.1007/s00535-008-2276-4
- Tanaka N et al. Hepatitis C virus core protein induces spontaneous and persistent activation of peroxisome proliferator-activated receptor alpha in transgenic mice: implications for HCV-associated hepatocarcinogenesis. Int J Cancer 122:124-31 (2008) doi:10.1002/ijc.23056
- Tan A et al. Viral hepatocarcinogenesis: from infection to cancer. Liver Int 28:175-88 (2008) doi:10.1111/j.1478-3231.2007.01652.x
- Hassan M et al. Hepatitis C virus-host interactions: Etiopathogenesis and therapeutic strategies. World J Exp Med 2:7-25 (2012) doi:10.5493/wjem.v2.i2.7
